EC 1.1.1.21: aldose reductase (BRENDA) (part 14 of 17)
Reaction: alditol + NAD(P)+ = aldose + NAD(P)H + H+
Inhibitors (-) in Bos taurus: quercetin (IC50: 0.0376 mM) [Du 2006]; (5-biphenyl-4-ylmethylene-2,4-dioxothiazolidin-3-yl)-acetic acid (IC50: 0.00026 mM) [Maccari 2005]; (5-biphenyl-4-ylmethylene-2,4-dioxothiazolidin-3-yl)-acetic acid methyl ester (35% inhibition of ALR2 at 0.05 mM) [Maccari 2005]; (5-naphthalen-1-ylmethylene-2,4-dioxothiazolidin-3-yl)acetic acid (IC50: 0.00017 mM) [Maccari 2005]; (5-naphthalen-1-ylmethylene-2,4-dioxothiazolidin-3-yl)acetic acid methyl ester (12% inhibition of ALR2 at 0.05 mM) [Maccari 2005]; 4-(5-biphenyl-4-ylmethylene-2,4-dioxothiazolidin-3-yl)-2-butenoic acid (21% inhibition of ALR2 at 0.05 mM) [Maccari 2005]; 4-(5-biphenyl-4-ylmethylene-2,4-dioxothiazolidin-3-yl)-2-butenoic acid methyl ester (6% inhibition of ALR2 at 0.05 mM) [Maccari 2005]; 4-[2,4-dioxo-5-(3-phenoxybenzylidene)thiazolidin-3-yl]-2-butenoic acid (19% inhibition of ALR2 at 0.05 mM) [Maccari 2005]; 4-[2,4-dioxo-5-(3-phenoxybenzylidene)thiazolidin-3-yl]-2-butenoic acid methyl ester (25% inhibition of ALR2 at 0.05 mM) [Maccari 2005]; 4-[2,4-dioxo-5-(4-phenoxybenzylidene)thiazolidin-3-yl]-2-butenoic acid (57% inhibition of ALR2 at 0.05 mM) [Maccari 2005]; 4-[5-(4-benzyloxybenzylidene)-2,4-dioxothiazolidin-3-yl]-2-butenoic acid methyl ester (23% inhibition of ALR2 at 0.05 mM) [Maccari 2005]; 4-[5-(4-hydroxybenzylidene)-2,4-dioxothiazolidin-3-yl]-2-butenoic acid (IC50: 0.0042 mM) [Maccari 2005]; 5-(3-aminobenzylidene)-2,4-thiazolidinedione (IC50: 0.0202 mM) [Maccari 2005]; 5-(3-hydroxybenzylidene)-2,4-thiazolidinedione (IC50: 0.0107 mM) [Maccari 2005]; 5-(3-nitrobenzylidene)-2,4-thiazolidinedione (21% inhibition of ALR2 at 0.05 mM) [Maccari 2005]; 5-(4-aminobenzylidene)-2,4-thiazolidinedione (44% inhibition of ALR2 at 0.05 mM) [Maccari 2005]; 5-(4-benzyloxybenzylidene)-2,4-thiazolidinedione (10% inhibition of ALR2 at 0.05 mM) [Maccari 2005]; 5-(4-hydroxybenzylidene)-2,4-thiazolidinedione (IC50: 0.009 mM) [Maccari 2005]; 5-(4-nitrobenzylidene)-2,4-thiazolidinedione (37% inhibition of ALR2 at 0.05 mM) [Maccari 2005]; 5-biphenyl-4-ylmethylene-2,4-thiazolidinedione (20% inhibition of ALR2 at 0.05 mM) [Maccari 2005]; 5-naphthalen-1-ylmethylene-2,4-thiazolidinedione (IC50: 0.0107 mM) [Maccari 2005]; epalrestat [Maccari 2005, Rakowitz 2006, Maccari 2010]; molecular modelling, enzyme docking at the active site of the enzyme, structure-activity relationships of 5-arylidene-2,4-thiazolidinediones, an additional aromatic ring or an H-bond donor group on the 5-benzylidene ring enhance ALR2 inhibitory potency, the presence of a carboxylic anionic chain on N-3 is important, and the length of the carboxylic chain is critical, overview, no inhibition by 5b 4-[2,4-dioxo-5-(4-phenoxybenzylidene)thiazolidin-3-yl]-2-butenoic acid methyl ester [Maccari 2005]
Inhibitors (-) in Bos taurus: ponalrestat (IC50: 80 nM) [Maccari 2005, Rakowitz 2006]; sorbinil (IC50: 0.0011 mM) [Maccari 2005]; zopolrestat [Maccari 2005, Maccari 2010]; [2,4-dioxo-5-(4-phenoxybenzylidene)thiazolidin-3-yl]acetic acid (IC50: 0.00082 mM) [Maccari 2005]; [2,4-dioxo-5-(4-phenoxybenzylidene)thiazolidin-3-yl]acetic acid methyl ester (33% inhibition of ALR2 at 0.05 mM) [Maccari 2005]; [5-(3-aminobenzylidene)-2,4-dioxothiazolidin-3-yl]-acetic acid methyl ester (IC50: 0.039 mM) [Maccari 2005]; [5-(3-hydroxybenzylidene)-2,4-dioxothiazolidin-3-yl]acetic acid (IC50: 0.00066 mM) [Maccari 2005]; [5-(3-hydroxybenzylidene)-2,4-dioxothiazolidin-3-yl]acetic acid methyl ester (43% inhibition of ALR2 at 0.05 mM) [Maccari 2005]; [5-(3-nitrobenzylidene)-2,4-dioxothiazolidin-3-yl]-acetic acid (IC50: 0.00049 mM) [Maccari 2005]; [5-(3-nitrobenzylidene)-2,4-dioxothiazolidin-3-yl]-acetic acid methyl ester (22% inhibition of ALR2 at 0.05 mM) [Maccari 2005]; [5-(4-aminobenzylidene)-2,4-dioxothiazolidin-3-yl]-acetic acid methyl ester (25% inhibition of ALR2 at 0.05 mM) [Maccari 2005]; [5-(4-benzyloxybenzylidene)-2,4-dioxothiazolidin-3-yl]acetic acid (IC50: 0.00028 mM) [Maccari 2005]; [5-(4-benzyloxybenzylidene)-2,4-dioxothiazolidin-3-yl]acetic acid methyl ester (12% inhibition of ALR2 at 0.05 mM) [Maccari 2005]; [5-(4-hydroxybenzylidene)-2,4-dioxothiazolidin-3-yl]acetic acid (IC50: 0.00015 mM) [Maccari 2005]; [5-(4-hydroxybenzylidene)-2,4-dioxothiazolidin-3-yl]acetic acid methyl ester (IC50: 0.0062 mM) [Maccari 2005]; [5-(4-nitrobenzylidene)-2,4-dioxothiazolidin-3-yl]-acetic acid (IC50: 0.0012 mM) [Maccari 2005]; [5-(4-nitrobenzylidene)-2,4-dioxothiazolidin-3-yl]-acetic acid methyl ester (8% inhibition of ALR2 at 0.05 mM) [Maccari 2005]; (5-biphenyl-4-ylmethyl-2,4-dioxothiazolidin-3-yl)acetic acid (IC50: 0.0017 mM) [Rakowitz 2006]; (5-biphenyl-4-ylmethyl-2,4-dioxothiazolidin-3-yl)acetic acid methyl ester (15% inhibition of ALR2 at 0.05 mM) [Rakowitz 2006]; 5-(3-methoxybenzyl)-2,4-thiazolidinedione (16% inhibition of ALR2 at 0.05 mM) [Rakowitz 2006]; 5-(3-phenoxybenzyl)-2,4-thiazolidinedione (IC50: 0.0789 mM) [Rakowitz 2006]; 5-(4-benzyloxybenzyl)-2,4-thiazolidinedione (IC50: 0.0314 mM) [Rakowitz 2006]; 5-(4-methoxybenzyl)-2,4-thiazolidinedione (21% inhibition of ALR2 at 0.05 mM) [Rakowitz 2006]; 5-(4-phenoxybenzyl)-2,4-thiazolidinedione (IC50: 0.0404 mM) [Rakowitz 2006]; 5-biphenyl-4-ylmethyl-2,4-thiazolidinedione (IC50: 0.0658 mM) [Rakowitz 2006]; poor inhibition by [2,4-dioxo-5-(4-phenoxybenzyl)thiazolidin-3-yl]acetic acid methyl ester [Rakowitz 2006]
Inhibitors (-) in Bos taurus: pioglitazone [Rakowitz 2006]; rosiglitazone [Rakowitz 2006]; sorbinil (IC50: 0.0034 mM) [Rakowitz 2006]; [2,4-dioxo-5-(3-phenoxybenzyl)thiazolidin-3-yl]acetic acid (IC50: 0.0010 mM) [Rakowitz 2006]; [2,4-dioxo-5-(3-phenoxybenzyl)thiazolidin-3-yl]acetic acid methyl ester (26% inhibition of ALR2 at 0.05 mM) [Rakowitz 2006]; [2,4-dioxo-5-(4-phenoxybenzyl)thiazolidin-3-yl]acetic acid (IC50: 0.0028 mM) [Rakowitz 2006]; [5-(3-methoxybenzyl)-2,4-dioxothiazolidin-3-yl]acetic acid (IC50: 0.0030 mM) [Rakowitz 2006]; [5-(3-methoxybenzyl)-2,4-dioxothiazolidin-3-yl]acetic acid methyl ester (IC50: 0.0211 mM) [Rakowitz 2006]; [5-(4-benzyloxybenzyl)-2,4-dioxothiazolidin-3-yl]acetic acid methyl ester (24% inhibition of ALR2 at 0.05 mM) [Rakowitz 2006]; [5-(4-hydroxybenzyl)-2,4-dioxothiazolidin-3-yl]acetic acid (IC50: 0.0021 mM) [Rakowitz 2006]; [5-(4-methoxybenzyl)-2,4-dioxothiazolidin-3-yl]acetic acid (IC50: 0.0011 mM) [Rakowitz 2006]; [5-(4-methoxybenzyl)-2,4-dioxothiazolidin-3-yl]acetic acid methyl ester (24% inhibition of ALR2 at 0.05 mM) [Rakowitz 2006]; 8-bromo-4,4a-5,6-tetrahydrothieno[2,3-h]cinnolinone-N2-alkanoic acid (4fold decreased inhibitory potency compared to the nonsubstituted parent compound) [Pau 2006]; 8-chloro-4,4a-5,6-tetrahydrothieno[2,3-h]cinnolinone-N2-alkanoic acid (4fold decreased inhibitory potency compared to the nonsubstituted parent compound) [Pau 2006]; 8-methyl-4,4a-5,6-tetrahydrothieno[2,3-h]cinnolinone-N2-alkanoic acid (2fold decreased inhibitory potency compared to the nonsubstituted parent compound) [Pau 2006]; thienocinnolinone alkanoic acid derivatives (i.e. 8-halogen-4,4a-5,6-tetrahydrothieno[2,3-h]cinnolinone-N2-alkanoic acid derivatives, synthesis and inhibitory potency, IC50 as low as 0.0314 mM, the length of the N2 alkanoic chain strongly influences the inhibitory activity, overview) [Pau 2006]; (Z)-5-(naphthalen-1-ylmethylidene)-3-(3,3,3-trifluoro-2-oxopropyl)-2,4-thiazolidinedione (52% inhibition at 0.025 mM) [Maccari 2010]; (Z)-5-(naphthalen-2-ylmethylidene)-3-(3,3,3-trifluoro-2-oxopropyl)-2,4-thiazolidinedione (59% inhibition at 0.025 mM) [Maccari 2010]; (Z)-5-[(3-hydroxyphenyl)methylidene]-3-(3,3,3-trifluoro-2-oxopropyl)-2,4-thiazolidinedione [Maccari 2010]; (Z)-5-[(3-methoxyphenyl)methylidene]-3-(3,3,3-trifluoro-2-oxopropyl)-2,4-thiazolidinedione [Maccari 2010]; (Z)-5-[(3-phenoxyphenyl)methylidene]-3-(3,3,3-trifluoro-2-oxopropyl)-2,4-thiazolidinedione (64% inhibition at 0.025 mM) [Maccari 2010]; (Z)-5-[(4-hydroxyphenyl)methylidene]-3-(3,3,3-trifluoro-2-oxopropyl)-2,4-thiazolidinedione [Maccari 2010]
Inhibitors (-) in Bos taurus: (Z)-5-[(4-methoxyphenyl)methylidene]-3-(3,3,3-trifluoro-2-oxopropyl)-2,4-thiazolidinedione [Maccari 2010]; (Z)-5-[(4-phenoxyphenyl)methylidene]-3-(3,3,3-trifluoro-2-oxopropyl)-2,4-thiazolidinedione [Maccari 2010]; (Z)-5-[(4-phenylphenyl)methylidene]-3-(3,3,3-trifluoro-2-oxopropyl)-2,4-thiazolidinedione (45% inhibition at 0.025 mM) [Maccari 2010]; fidarestat [Maccari 2010]; lidorestat [Maccari 2010]; synthesis and evaluation of 2,4-thiazolidinedione inhibitors, structure-activity relationships, overview. No inhibition by (Z)-5-[(4-benzyloxyphenyl)methylidene]-3-(3,3,3-trifluoro-2-oxopropyl)-2,4-thiazolidinedione [Maccari 2010]; sorbinil [Maccari 2010]; Tolrestat [Maccari 2010]; partial nonclassical competitive inhibition is exerted by the aldose hemiacetal on the reduction of the free aldehyde, aldose reductase modulation by hemiacetals, negative cooperative behavior of AR acting on L-idose, mechanism of inhibition, kinetic modelling, nonclassical competitive model, detailed overview [Balestri 2015b]; 1'-(4-bromophenylsulfonyl)spiro[fluorene-9,5'-imidazolidine]-2',4'-dione [Iqbal 2015]; 1'-(4-chlorophenylsulfonyl)spiro[fluorene-9,5'-imidazolidine]-2',4'-dione [Iqbal 2015]; 1'-(4-methoxyphenylsulfonyl)spiro[fluorene-9,5'-imidazolidine]-2',4'-dione [Iqbal 2015]; 1'-(4-methylphenylsulfonyl)spiro[fluorene-9,5'-imidazolidine]-2',4'-dione [Iqbal 2015]; 1'-(4-nitrophenylsulfonyl)spiro[fluorene-9,5'-imidazolidine]-2',4'-dione [Iqbal 2015]; 1'-(9,10-dioxo-9,10-dihydroanthracen-2-ylsulfonyl)spiro[fluorene-9,5'-imidazolidine]-2',4'-dione [Iqbal 2015]; 1'-(naphthalen-2-ylsulfonyl)spiro[fluorene-9,5'-imidazolidine]-2',4'-dione [Iqbal 2015]; 3'-(4-bromophenylsulfonyl)spiro[fluorene-9,5'-imidazolidine]-2',4'-dione [Iqbal 2015]; 3'-(4-chlorophenylsulfonyl)spiro[fluorene-9,5'-imidazolidine]-2',4'-dione [Iqbal 2015]; 3'-(4-methoxyphenylsulfonyl)spiro[fluorene-9,5'-imidazolidine]-2',4'-dione [Iqbal 2015]; 3'-(4-methylphenylsulfonyl)spiro[fluorene-9,50-imidazolidine]-2',4'-dione [Iqbal 2015]; 3'-(4-nitrophenylsulfonyl)spiro[fluorene-9,5'-imidazolidine]-2',4'-dione [Iqbal 2015]; 3'-(9,10-dioxo-9,10-dihydroanthracen-2-ylsulfonyl)spiro[fluorene-9,5'-imidazolidine]-2',4'-dione [Iqbal 2015]; 3'-(naphthalen-2-ylsulfonyl)spiro[fluorene-9,5'-imidazolidine]-2',4'-dione [Iqbal 2015]; synthesis, characterization, hypoglycemic and aldose reductase inhibition activity of arylsulfonylspiro[fluorene-9,5-imidazolidine]-2,4-diones, analysis of the Kador-Sharpless model for minimal pharmacophoric requirements for an aldose reductase inhibitor, and superposition of target molecules on a hypoglycemic pharmacophoric model and a aldose reductase pharmacophoric model, overview. Molecular dynamics simulations and inhibitor binding model. Effects of the compounds on diabetic BALB/c mice [Iqbal 2015]
Inhibitors (-) in Bos taurus: Valproic acid [Iqbal 2015]; (10-benzyl-3,4-dioxo-3,4-dihydro[1,2,4]triazino[4,3-a]benzimidazol-2(10H)-yl)acetic acid [Del-Corso 2013]; (2R)-2,3-dihydroxypropanamide [Del-Corso 2013]; (2R)-2-hydroxypropanamide [Del-Corso 2013]; (2R,3S,4R,5R)-2,3,4,5,6-pentahydroxyhexanamide [Del-Corso 2013]; (2R,3S,4S)-2,3,4,5-tetrahydroxypentanamide [Del-Corso 2013]; (2S)-2,3-dihydroxypropanamide [Del-Corso 2013]; (2S,3R,4R)-2,3,4,5-tetrahydroxypentanamide [Del-Corso 2013]; (2S,3S)-2,3,4-trihydroxybutanamide [Del-Corso 2013]; (4-benzyl-7-oxo-4,7-dihydropyrazolo[1,5-a]pyrimidin-6-yl)acetic acid [Del-Corso 2013]; (4S)-6-fluoro-2,3-dihydro-2'H,5'H-spiro[1-benzopyran-4,4'-imidazolidine]-2',5'-dione [Del-Corso 2013]; 2-(3,4-dihydroxyphenyl)-3,5,7-trihydroxy-4H-1-benzopyran-4-one [Del-Corso 2013]; 2-(3,4-dihydroxyphenyl)-4H-pyrido[1,2-a]pyrimidin-4-one [Del-Corso 2013]; 2-(3,4-dihydroxyphenyl)-6-hydroxy-4H-pyrido[1,2-a]pyrimidin-4-one [Del-Corso 2013]; 2-(3,4-dihydroxyphenyl)-9-hydroxy-4H-pyrido[1,2-a]pyrimidin-4-one [Del-Corso 2013]; 2-(3,4-dimethoxyphenyl)-6-hydroxy-4H-pyrido[1,2-a]pyrimidin-4-one [Del-Corso 2013]; 2-(4-hydroxy-3-methoxyphenyl)-7-methyl-4H-pyrido[1,2-a]pyrimidin-4-one [Del-Corso 2013]; 2-(6-nitro-1,1,3-trioxo-1,3-dihydro-2H-1lambda~6~,2-benzothiazol-2-yl)propanoic acid [Del-Corso 2013]; 2-benzyl-1,3,3-trioxo-2,3-dihydro-1H-3lambda~6~-naphtho[1,2-d][1,2]thiazole-4-carboxylic acid [Del-Corso 2013]; 2-phenyl-4H-pyrido[1,2-a]pyrimidin-4-one [Del-Corso 2013]; 2-[(3,4-dihydroxyphenyl)methyl]-6-hydroxy-4H-pyrido[1,2-a]pyrimidin-4-one [Del-Corso 2013]; 3-(4-nitro-1,1,3-trioxo-1,3-dihydro-2H-1lambda~6~,2-benzothiazol-2-yl)propanoic acid [Del-Corso 2013]; 3-(6-acetamido-1,1,3-trioxo-1,3-dihydro-2H-1lambda~6~,2-benzothiazol-2-yl)propanoic acid [Del-Corso 2013]; 3-[6-(3-methylbutanamido)-1,1,3-trioxo-1,3-dihydro-2H-1lambda~6~,2-benzothiazol-2-yl]propanoic acid [Del-Corso 2013]; 4-[(3-nitrophenyl)methyl]-7-oxo-4,7-dihydropyrazolo[1,5-a]pyrimidine-6-carboxylic acid [Del-Corso 2013]; 6-hydroxy-2-phenyl-4H-pyrido[1,2-a]pyrimidin-4-one [Del-Corso 2013]; [(2E)-2-[2-(carboxymethyl)hydrazinylidene]-3-[[4-(trifluoromethyl)phenyl]methyl]-2,3-dihydro-1H-benzimidazol-1-yl](oxo)acetic acid [Del-Corso 2013]; [(5Z)-5-[(2E)-2-methyl-3-phenylprop-2-en-1-ylidene]-4-oxo-2-sulfanylidene-1,3-thiazolidin-3-yl]acetic acid [Del-Corso 2013]; [3,4-dioxo-10-[[4-(trifluoromethyl)phenyl]methyl]-3,4-dihydro[1,2,4]triazino[4,3-a]benzimidazol-2(10H)-yl]acetic acid [Del-Corso 2013]
Inhibitors (-) in Bos taurus: [3-[(4-chlorophenyl)methyl]-1,2,4-oxadiazol-5-yl]acetic acid [Del-Corso 2013]; [5-methyl-7-oxo-4-(2-phenylethyl)-4,7-dihydropyrazolo[1,5-a]pyrimidin-6-yl]acetic acid [Del-Corso 2013]
IC50 in Bos taurus: 0.0026 mM for 2,5-bis(3,4-dihydroxybenzylidene)cyclopentanone (IC50: 0.0026 mM) [Du 2006]; 0.0029 mM for 2,6-bis(3,4-dihydroxybenzylidene)cyclohexanone (IC50: 0.0029 mM) [Du 2006]; 0.0034 mM for 1,5-bis(3,4-dihydroxyphenyl)-1,4-pentadiene-3-one (IC50: 0.0034 mM) [Du 2006]; 0.0049 mM for 3,5-bis(3,4-dihydroxybenzylidene)-4-piperidone (IC50: 0.0049 mM) [Du 2006]; 0.0068 mM for curcumin (i.e. 1,7-bis(4-hydroxy-3-methoxyphenyl)-1,6-heptadiene-3,5-dione, extracted from Curcuma longa roots, IC50: 0.0068 mM) [Du 2006]; 0.0137 mM for bisdemethoxycurcumin (i.e. 1,7-bis(4-hydroxyphenyl)-1,6-heptadiene-3,5-dione, extracted from Curcuma longa roots, IC50: 0.0137 mM) [Du 2006]; 0.0159 mM for demethoxycurcumin (i.e. 1-(4-hydroxy-3-methoxyphenyl)-7-(4-hydroxyphenyl)-1,6-heptadiene-3,5-dione, extracted from Curcuma longa roots, IC50: 0.0159 mM) [Du 2006]; 0.0208 mM for 2,5-bis(3-bromo-4-hydroxy-5-methoxybenzylidene)cyclopentanone (IC50: 0.0208 mM) [Du 2006]; 0.0208 mM for 3,5-bis(3-bromo-4-hydroxy-5-methoxybenzylidene)-4-piperidone (IC50: 0.0208 mM) [Du 2006]; 0.021 mM for 2,6-bis(3-bromo-4-hydroxy-5-methoxybenzylidene)cyclohexanone (IC50: 0.021 mM) [Du 2006]; 0.0223 mM for 3,5-bis(4-hydroxy-3,5-dimethoxybenzylidene)-4-piperidone (IC50: 0.0223 mM) [Du 2006]; 0.0234 mM for 2,5-bis(4-hydroxy-3,5-dimethoxybenzylidene)cyclopentanone (IC50: 0.0234 mM) [Du 2006]; 0.0249 mM for 2,6-bis(4-hydroxy-3,5-dimethoxybenzylidene)cyclohexanone (IC50: 0.0249 mM) [Du 2006]; 0.0253 mM for 1,5-bis(4-hydroxy-3,5-dimethoxyphenyl)-1,4-pentadiene-3-one (IC50: 0.0253 mM) [Du 2006]; 0.0258 mM for 2,5-bis(4-hydroxy-3-methoxybenzylidene)cyclopentanone (IC50: 0.0258 mM) [Du 2006]; 0.0264 mM for 2,6-bis(4-hydroxy-3-methoxybenzylidene)cyclohexanone (IC50: 0.0264 mM) [Du 2006]; 0.0274 mM for 2,5-bis(4-hydroxybenzylidene)cyclopentanone (IC50: 0.0274 mM) [Du 2006]; 0.0275 mM for 2,6-bis(4-hydroxybenzylidene)cyclohexanone (IC50: 0.0275 mM) [Du 2006]; 0.0299 mM for 3,5-bis(4-hydroxy-3-methoxybenzylidene)-4-piperidone (IC50: 0.0299 mM) [Du 2006]; 0.0311 mM for 3,5-bis(4-hydroxyphenyl)-4-piperidone (IC50: 0.0311 mM) [Du 2006]; 0.0331 mM for 1,5-bis(4-hydroxyphenyl)-1,4-pentadiene-3-one (IC50: 0.0331 mM) [Du 2006]; 0.0359 mM for 1,5-bis(4-hydroxy-3-methoxyphenyl)-1,4-pentadiene-3-one (IC50: 0.0359 mM) [Du 2006]; 0.0376 mM for quercetin (IC50: 0.0376 mM) [Du 2006]; 0.00008 mM for ponalrestat (IC50: 80 nM) [Maccari 2005, Rakowitz 2006]; 0.00015 mM for [5-(4-hydroxybenzylidene)-2,4-dioxothiazolidin-3-yl]acetic acid (IC50: 0.00015 mM) [Maccari 2005]
IC50 in Bos taurus: 0.00017 mM for (5-naphthalen-1-ylmethylene-2,4-dioxothiazolidin-3-yl)acetic acid (IC50: 0.00017 mM) [Maccari 2005]; 0.00026 mM for (5-biphenyl-4-ylmethylene-2,4-dioxothiazolidin-3-yl)-acetic acid (IC50: 0.00026 mM) [Maccari 2005]; 0.00028 mM for [5-(4-benzyloxybenzylidene)-2,4-dioxothiazolidin-3-yl]acetic acid (IC50: 0.00028 mM) [Maccari 2005]; 0.00049 mM for [5-(3-nitrobenzylidene)-2,4-dioxothiazolidin-3-yl]-acetic acid (IC50: 0.00049 mM) [Maccari 2005]; 0.00066 mM for [5-(3-hydroxybenzylidene)-2,4-dioxothiazolidin-3-yl]acetic acid (IC50: 0.00066 mM) [Maccari 2005]; 0.00082 mM for [2,4-dioxo-5-(4-phenoxybenzylidene)thiazolidin-3-yl]acetic acid (IC50: 0.00082 mM) [Maccari 2005]; 0.0011 mM for sorbinil (IC50: 0.0011 mM) [Maccari 2005]; 0.0012 mM for [5-(4-nitrobenzylidene)-2,4-dioxothiazolidin-3-yl]-acetic acid (IC50: 0.0012 mM) [Maccari 2005]; 0.0042 mM for 4-[5-(4-hydroxybenzylidene)-2,4-dioxothiazolidin-3-yl]-2-butenoic acid (IC50: 0.0042 mM) [Maccari 2005]; 0.0062 mM for [5-(4-hydroxybenzylidene)-2,4-dioxothiazolidin-3-yl]acetic acid methyl ester (IC50: 0.0062 mM) [Maccari 2005]; 0.009 mM for 5-(4-hydroxybenzylidene)-2,4-thiazolidinedione (IC50: 0.009 mM) [Maccari 2005]; 0.0107 mM for 5-naphthalen-1-ylmethylene-2,4-thiazolidinedione (IC50: 0.0107 mM) [Maccari 2005]; 0.0107 mM for 5-(3-hydroxybenzylidene)-2,4-thiazolidinedione (IC50: 0.0107 mM) [Maccari 2005]; 0.0202 mM for 5-(3-aminobenzylidene)-2,4-thiazolidinedione (IC50: 0.0202 mM) [Maccari 2005]; 0.039 mM for [5-(3-aminobenzylidene)-2,4-dioxothiazolidin-3-yl]-acetic acid methyl ester (IC50: 0.039 mM) [Maccari 2005]; 0.001 mM for [2,4-dioxo-5-(3-phenoxybenzyl)thiazolidin-3-yl]acetic acid (IC50: 0.0010 mM) [Rakowitz 2006]; 0.0011 mM for [5-(4-methoxybenzyl)-2,4-dioxothiazolidin-3-yl]acetic acid (IC50: 0.0011 mM) [Rakowitz 2006]; 0.0017 mM for (5-biphenyl-4-ylmethyl-2,4-dioxothiazolidin-3-yl)acetic acid (IC50: 0.0017 mM) [Rakowitz 2006]; 0.0021 mM for [5-(4-hydroxybenzyl)-2,4-dioxothiazolidin-3-yl]acetic acid (IC50: 0.0021 mM) [Rakowitz 2006]; 0.0028 mM for [2,4-dioxo-5-(4-phenoxybenzyl)thiazolidin-3-yl]acetic acid (IC50: 0.0028 mM) [Rakowitz 2006]; 0.003 mM for [5-(3-methoxybenzyl)-2,4-dioxothiazolidin-3-yl]acetic acid (IC50: 0.0030 mM) [Rakowitz 2006]; 0.0034 mM for sorbinil (IC50: 0.0034 mM) [Rakowitz 2006]; 0.0211 mM for [5-(3-methoxybenzyl)-2,4-dioxothiazolidin-3-yl]acetic acid methyl ester (IC50: 0.0211 mM) [Rakowitz 2006]; 0.0314 mM for 5-(4-benzyloxybenzyl)-2,4-thiazolidinedione (IC50: 0.0314 mM) [Rakowitz 2006]
IC50 in Bos taurus: 0.0404 mM for 5-(4-phenoxybenzyl)-2,4-thiazolidinedione (IC50: 0.0404 mM) [Rakowitz 2006]; 0.0658 mM for 5-biphenyl-4-ylmethyl-2,4-thiazolidinedione (IC50: 0.0658 mM) [Rakowitz 2006]; 0.0789 mM for 5-(3-phenoxybenzyl)-2,4-thiazolidinedione (IC50: 0.0789 mM) [Rakowitz 2006]; 0.0314 mM for thienocinnolinone alkanoic acid derivatives (i.e. 8-halogen-4,4a-5,6-tetrahydrothieno[2,3-h]cinnolinone-N2-alkanoic acid derivatives, synthesis and inhibitory potency, IC50 as low as 0.0314 mM, the length of the N2 alkanoic chain strongly influences the inhibitory activity, overview) [Pau 2006]; 0.002 mM for sorbinil (pH 6.8, 37°C) [Maccari 2010]; 0.003 mM for (Z)-5-[(4-hydroxyphenyl)methylidene]-3-(3,3,3-trifluoro-2-oxopropyl)-2,4-thiazolidinedione (pH 6.8, 37°C) [Maccari 2010]; 0.0083 mM for (Z)-5-[(4-phenoxyphenyl)methylidene]-3-(3,3,3-trifluoro-2-oxopropyl)-2,4-thiazolidinedione (pH 6.8, 37°C) [Maccari 2010]; 0.0123 mM for (Z)-5-[(3-hydroxyphenyl)methylidene]-3-(3,3,3-trifluoro-2-oxopropyl)-2,4-thiazolidinedione (pH 6.8, 37°C) [Maccari 2010]; 0.0174 mM for (Z)-5-[(4-methoxyphenyl)methylidene]-3-(3,3,3-trifluoro-2-oxopropyl)-2,4-thiazolidinedione (pH 6.8, 37°C) [Maccari 2010]; 0.0233 mM for (Z)-5-[(3-methoxyphenyl)methylidene]-3-(3,3,3-trifluoro-2-oxopropyl)-2,4-thiazolidinedione (pH 6.8, 37°C) [Maccari 2010]; inhibition kinetics and thermodynamics, overview [Iqbal 2015]
KM in Bos taurus: 0.02 mM for Isobutyraldehyde [Hayman 1965]; 0.03 mM for DL-glyceraldehyde [Hayman 1965]; 0.4 mM for D-erythrose [Hayman 1965]; 0.7 mM for D-glucuronolactone [Hayman 1965]; 2 mM for D-xylose [Hayman 1965]; 4 mM for D-glucuronate [Hayman 1965]; 5 mM for D-glucuronate [Hayman 1965]; 7 mM for D-ribose [Hayman 1965]; 0.01-0.015 mM for NADPH [Attwood 1974]; 0.22 mM for NADH [Attwood 1974]; 8.2 mM for NADPH [Halder 1984]; 21.8 mM for glucose [Halder 1984]; 0.285 mM for Succinic semialdehyde [Ryle 1984]; 1.58 mM for D-glucuronate [Ryle 1984]; 1.67 mM for xylose [Ryle 1984]; 113 mM for D-glucose 6-phosphate [Ryle 1984]; 0.8 mM for L-idose (pH 6.8, 37°C) [Balestri 2015a]; 71.5 mM for D-glucose (pH 6.8, 37°C) [Balestri 2015a]; the enzyme generates non-hyperbolic kinetics, mimicking a negative cooperative behavior, due to the simultaneous action of two enzyme forms acting on the same substrate. The apparent cooperative behavior of AR acting on glucose and other hexoses and pentoses, but not on tethroses, glyceraldehyde, 4-hydroxynonenal and 4-nitrobenzaldehyde, is generated by a partial nonclassical competitive inhibition exerted by the aldose hemiacetal on the reduction of the free aldehyde, Michaelis-Menten kinetic modelling with substrate L-idose, nonclassical competitive model, detailed overview [Balestri 2015b]
kcat in Bos taurus: 29 s-1 for D-glucose (pH 6.8, 37°C) [Balestri 2015a]; 30 s-1 for L-idose (pH 6.8, 37°C) [Balestri 2015a]
Specific activity in Bos taurus: 0.488 µmol/min/mg [Dons 1976]; 11.2 µmol/min/mg [Attwood 1974]; 0.2 µmol/min/mg (purified enzyme) [Halder 1984]; 333.3 µmol/min/mg (purified enzyme, with NADH in sodium phosphate buffer 100 mM, pH 7.0) [Ryle 1984]; 1.2 µmol/min/mg (NADPH, purified enzyme) [Marini 1995]; 0.92 µmol/min/mg (purified native enzyme from lens) [Dal Monte 2005]; 0.93 µmol/min/mg (purified enzyme, pH 6.8, 37°C) [Maccari 2010]; 1.2 µmol/min/mg (purified enzyme, pH 6.8, 37°C) [Balestri 2015a]; 1.2 µmol/min/mg (purified native enzyme, substrate L-glyceraldehyde, pH 6.8, 37°C) [Del-Corso 2013]
Function in Bos taurus: metabolism (first and rate-limiting step of the polyol pathway) [Balestri 2015a]; physiological function (aldehyde reductase exerts a detoxifying action and at the same time triggers a cell signaling cascade related to the antioxidant defense. The reduction of glucose catalyzed by aldose reductase, which is the first and rate-limiting step of the polyol pathway, is considered as one of the main deleterious events leading to the onset of diabetic complications. In fact, the accumulation of sorbitol and the concomitant reduction in the antioxidant's capability are significant factors leading to cell damage) [Balestri 2015a]; evolution (the enzyme belongs to the aldo-keto reductase superfamily) [Del-Corso 2013]; metabolism (the enzyme is the first rate-determining enzyme in the polyol pathway and catalyzes the reduction of glucose to sorbitol in the presence of NADPH as a cofactor. Sorbitol is in turn converted into fructose with accompanied reduction of NAD+ by sorbitol dehydrogenase) [Del-Corso 2013]
Source tissue in Bos taurus: lens [Sheaff 1976, Cromlish 1983, Hayman 1965, Halder 1984, Marini 1995, Cecconi 2002, Dal Monte 2005, Moschini 2006, Du 2006, Maccari 2005, Rakowitz 2006, Pau 2006, Maccari 2010, Balestri 2015a, Balestri 2015b, Del-Corso 2013]; brain [Dons 1976]; liver [Attwood 1974]; brain (ox) [Ryle 1984, Ryle 1985]; kidney (calf) [Iqbal 2015]; lens (calf) [Iqbal 2015]
Post-translational modification in Bos taurus: no glycoprotein [Cromlish 1983]
Subunits in Bos taurus: monomer (1 * 37000, SDS-PAGE in presence of 2-mercaptoethanol) [Sheaff 1976]; monomer (1 * 41500, aldose reductase 2, SDS-PAGE) [Cromlish 1983]; monomer (1 * 30000, isozyme AR I, SDS-PAGE, monomer is in equilibrium with a less effective dimer) [Dons 1976]; dimer (2 * 30500, SDS-PAGE) [Attwood 1974]; monomer (1 * 40000, about, SDS-PAGE) [Halder 1984]; monomer (1 * 35100, SDS-PAGE in presence of 2-mercaptoethanol) [Ryle 1984]; x * 35960, electrospray ionisation mass spectrometry data [Cecconi 2002]; x * 34000, about, SDS-PAGE [Balestri 2015a, Balestri 2015b]; x * 34000 [Del-Corso 2013]
Molecular weight in Bos taurus: 37000 Da (gel filtration) [Sheaff 1976]; 41500 Da (1 * 41500, aldose reductase 2, SDS-PAGE) [Cromlish 1983]; 29000 Da (isozyme AR I, gel filtration) [Dons 1976]; 30000 Da (isozyme AR II, gel filtration) [Dons 1976]; 30500 Da (2 * 30500, SDS-PAGE) [Attwood 1974]; 61000 Da (gel filtration) [Attwood 1974]; 32000 Da (gel filtration) [Halder 1984]; 40000 Da (1 * 40000, about, SDS-PAGE) [Halder 1984]; 31000 Da (gel filtration) [Ryle 1984]; 35100 Da (1 * 35100, SDS-PAGE in presence of 2-mercaptoethanol) [Ryle 1984]; 34000 Da (isozyme ALR 2, gel filtration) [Marini 1995]; 35960 Da (x * 35960, electrospray ionisation mass spectrometry data) [Cecconi 2002]; 34000 Da (x * 34000, about, SDS-PAGE) [Balestri 2015a, Balestri 2015b]; 34000 Da (x * 34000) [Del-Corso 2013]
pH optimum in Bos taurus: 6.6 (DL-glyceraldehyde + NADPH) [Dons 1976]; 10 (glycerol + NADP+) [Dons 1976]; 6.7 (glyceraldehyde + NAD(P)H) [Attwood 1974]; 9.7-10.4 (glycerol + NAD(P)H) [Attwood 1974]; 6.2 [Ryle 1984]; 6.8 (assay at) [Dal Monte 2005, Du 2006, Maccari 2005, Maccari 2010, Balestri 2015a, Balestri 2015b, Del-Corso 2013]; 7 (assay at) [Moschini 2006, Rakowitz 2006]
pH range in Bos taurus: inactive below pH 5.9 [Halder 1984]
Temperature optimum in Bos taurus: 37 °C (assay at) [Moschini 2006, Du 2006, Maccari 2005, Rakowitz 2006, Maccari 2010, Balestri 2015a, Balestri 2015b, Del-Corso 2013]
pI in Bos taurus: 4.8-4.9 (isoelectric focusing) [Dal Monte 2005]
pH stability in Bos taurus: 4.8-8.6 (2 h, stable) [Dons 1976]
Thermal stability in Bos taurus: 50 °C (10 min, inactivation) [Attwood 1974]; 55 °C (thermal aggregation and precipitation is prevented by specific, thermal stress induced complexing of alpha-crystallin, stable at least for 2 h at 55°C and for hours at room temperature, complexing can be hindered by Tris) [Marini 1995]
Stability in Bos taurus: extremely labile to freezing and thawing unless Carbowax 100 is included, 10 mg/ml [Sheaff 1976]; -55°C, unstable to prolonged storage [Dons 1976]; freezing and thawing: more than twice, unstable [Dons 1976]; dithiothreitol, 2 mM stabilizes, other sulfhydryl compounds such as beta-mercaptoethanol, glutathione and cysteine are less effective [Attwood 1974]; DTT stabilizes the purified native enzyme from lens at 2 mM [Dal Monte 2005]; alpha-crystallin stabilizes the enzyme with higher efficiency at 37°C compared to 25°C [Moschini 2006]
Storage in Bos taurus: -60°C, indefinitely [Sheaff 1976]; -45°C, stable at any stage of purification [Attwood 1974]
Purification in Bos taurus: 2 enzymes: AR I and AR II [Dons 1976]; calf [Dons 1976, Hayman 1965, Attwood 1974]; ox [Ryle 1984]; ALR 2 [Marini 1995]; native enzyme from lens by anion exchange chromatography [Maccari 2005]; native enzyme from lens by anion exchange and Matrex Orange A affinity chromatography [Maccari 2010]; enzyme from bovine lens [Balestri 2015a]; native isozymes partially by ammonium sulfate fractionation and dialysis [Iqbal 2015]; native enzyme from lens [Del-Corso 2013]
Application in Bos taurus: drug development (development of reductase inhibitors as drugs counteracting the onset of diabetic complications) [Balestri 2015b]
Names used in Bos taurus: aldose reductase [Dal Monte 2005, Moschini 2006, Du 2006, Maccari 2005, Rakowitz 2006, Pau 2006, Maccari 2010, Balestri 2015a, Balestri 2015b, Del-Corso 2013]; ALR2 [Dal Monte 2005, Moschini 2006, Du 2006, Maccari 2005, Rakowitz 2006, Pau 2006, Maccari 2010, Iqbal 2015]; AKR1B1 (gene name, UniProt) [Balestri 2015a, Balestri 2015b]; BAR [Balestri 2015a, Balestri 2015b]; AKR1B1 [Iqbal 2015, Del-Corso 2013]

References:
[Sheaff 1976] Sheaff, C.M.; Doughty, C.C. Physical and kinetic properties of homogenous bovine lens aldose reductase (1976), J. Biol. Chem., 251, 2696-2702.
[Cromlish 1983] Cromlish, J.A.; Flynn, T.G. Purification and characterization of two aldose reductase isoenzymes from rabbit muscle (1983), J. Biol. Chem., 258, 3416-3424.
[Dons 1976] Dons, R.F.; Doughty, C.C. Isolation and characterization of aldose reductase from calf brain (1976), Biochim. Biophys. Acta, 452, 1-12.
[Hayman 1965] Hayman, S.; Kinoshita, J.H. Isolation and properties of lens aldose reductase (1965), J. Biol. Chem., 240, 877-882.
[Attwood 1974] Attwood, M.A.; Doughty, C.C. Purification and properties of calf liver aldose reductase (1974), Biochim. Biophys. Acta, 370, 358-368.
[Halder 1984] Halder, A.B.; Crabbe, M.J.C. Bovine lens aldehyde reductase (aldose reductase) (1984), Biochem. J., 219, 33-39.
[Ryle 1984] Ryle, C.M.; Dowling, T.G.; Tipton, K.F. Purification and properties of low-KM aldehyde reductase from ox brain (1984), Biochim. Biophys. Acta, 791, 155-163.
[Ryle 1985] Ryle, C.M.; Tipton, K.F. Kinetic studies with low-KM aldehyde reductase from ox brain (1985), Biochem. J., 227, 621-627.
[Marini 1995] Marini, I.; Bucchioni, L.; Voltarelli, M.; Del Corso, A.; Mura, U. Alpha-crystallin-like molecular chaperone against the thermal denaturation of lens aldose reductase: the effect of divalent metal ions (1995), Biochem. Biophys. Res. Commun., 212, 413-420.
[Cecconi 2002] Cecconi, I.; Scaloni, A.; Rastelli, G.; Moroni, M.; Vilardo, P.G.; Costantino, L.; Cappiello, M.; Garland, D.; Carper, D.; Petrash, J.M.; Del Corso, A.; Mura, U. Oxidative modification of aldose reductase induced by copper ion. Definition of the metal-protein interaction mechanism (2002), J. Biol. Chem., 277, 42017-42027.
[Dal Monte 2005] Dal Monte, M.; Del Corso, A.; Moschini, R.; Cappiello, M.; Amodeo, P.; Mura, U. Zofenoprilat-glutathione mixed disulfide as a specific S-thiolating agent of bovine lens aldose reductase (2005), Antioxid. Redox Signal., 7, 841-848.
[Moschini 2006] Moschini, R.; Marini, I.; Malerba, M.; Cappiello, M.; Del Corso, A.; Mura, U. Chaperone-like activity of alpha-crystallin toward aldose reductase oxidatively stressed by copper ion (2006), Arch. Biochem. Biophys., 453, 13-17.
[Du 2006] Du, Z.Y.; Bao, Y.D.; Liu, Z.; Qiao, W.; Ma, L.; Huang, Z.S.; Gu, L.Q.; Chan, A.S. Curcumin analogs as potent aldose reductase inhibitors (2006), Arch. Pharm., 339, 123-128.
[Maccari 2005] Maccari, R.; Ottana, R.; Curinga, C.; Vigorita, M.G.; Rakowitz, D.; Steindl, T.; Langer, T. Structure-activity relationships and molecular modelling of 5-arylidene-2,4-thiazolidinediones active as aldose reductase inhibitors (2005), Bioorg. Med. Chem., 13, 2809-2823.
[Rakowitz 2006] Rakowitz, D.; Maccari, R.; Ottana, R.; Vigorita, M.G. In vitro aldose reductase inhibitory activity of 5-benzyl-2,4-thiazolidinediones (2006), Bioorg. Med. Chem., 14, 567-574.
[Pau 2006] Pau, A.; Asproni, B.; Murineddu, G.; Boatto, G.; Grella, G.E.; Rakowitz, D.; Costantino, L.; Pinna, G.A. Thienocinnolinone alkanoic acid derivatives as aldose reductase inhibitors (2006), Med. Chem., 2, 39-45.
[Maccari 2010] Maccari, R.; Ciurleo, R.; Giglio, M.; Cappiello, M.; Moschini, R.; Corso, A.D.; Mura, U.; Ottana, R. Identification of new non-carboxylic acid containing inhibitors of aldose reductase (2010), Bioorg. Med. Chem., 18, 4049-4055.
[Balestri 2015a] Balestri, F.; Cappiello, M.; Moschini, R.; Rotondo, R.; Buggiani, I.; Pelosi, P.; Mura, U.; Del-Corso, A. L-Idose: an attractive substrate alternative to D-glucose for measuring aldose reductase activity (2015), Biochem. Biophys. Res. Commun., 456, 891-895.
[Balestri 2015b] Balestri, F.; Cappiello, M.; Moschini, R.; Rotondo, R.; Abate, M.; Del-Corso, A.; Mura, U. Modulation of aldose reductase activity by aldose hemiacetals (2015), Biochim. Biophys. Acta, 1850, 2329-2339.
[Iqbal 2015] Iqbal, Z.; Hameed, S.; Ali, S.; Tehseen, Y.; Shahid, M.; Iqbal, J. Synthesis, characterization, hypoglycemic and aldose reductase inhibition activity of arylsulfonylspiro[fluorene-9,5-imidazolidine]-2,4-diones (2015), Eur. J. Med. Chem., 98, 127-138.
[Del-Corso 2013] Del-Corso, A.; Balestri, F.; Di Bugno, E.; Moschini, R.; Cappiello, M.; Sartini, S.; La-Motta, C.; Da-Settimo, F.; Mura, U. A new approach to control the enigmatic activity of aldose reductase (2013), PLoS ONE, 8, e74076.